# CG18810, CG18810 gene product from transcript CG18810-RA (Drosophila melanogaster)

Lipid-related gene in the LIPID MAPS Proteome Database (LMP009090). Gene ID 59171. UniProt Q9I7L7.

Synonyms: ['Dmel\CG18810']
Map Location: 38D2-38D2
Catalytic Activity: Palmitoyl-CoA + [protein]-L-cysteine = [protein]-S-palmitoyl-L-cysteine + CoA.
Similarity: Belongs to the DHHC palmitoyltransferase family.
Similarity: Contains 1 DHHC-type zinc finger.
Similarity: Contains DHHC-type zinc finger.
GO function: protein-cysteine S-palmitoyltransferase activity (ISS); zinc ion binding (IEA)
GO process: protein palmitoylation (ISS)
GO component: Golgi apparatus (IDA); integral component of membrane (IEA)
Domains: Zinc finger, DHHC-type, palmitoyltransferase